SynGO synapse annotation of Ppfia3
GO-CAM causal activity model. Organism: Mus musculus.
Rationale: Cultured hippocampal neurons stained with antibodies against the synaptic vesicle markers - vGlut or synapsin, the active zone protein -Bassoon, and liprin alpha 3 were imaged using STED microscopy and pairwise stainings of synapses in side view were analyzed for all known AZ proteins and liprin alpha 3. To assess the localization of each protein within and outside the active zone, two masks were generated (Fig. 1A): one that outlined the nerve terminal (vGlut1 or Synapsin; Fig. 1A, blue), and one that defined the active zone (BassoonN; Fig. 1A, green). The area associated with the active zone for each protein was quantified (Fig. 1A, yellow) and compared with the area of the same protein outside the active zone (Fig. 1A, red), normalized to the sum of the area of active zone and nonactive zone components (Fig. 1E). This provides a measure of signal distribution within a nerve terminal without accounting for the signal intensity within the area. For Bassoon, RIM1, ELKS2, RIM-BP2, and Munc13-1, the majority of the area stained for was at the active zone (73-90%; Fig. 1E). For Liprin-α3, ~50% of the positively stained area was outside the active zone but the peak intensity was within the active zone. 20/01/2021 Dnyanada: Information on antibody specificity: Figure 2C: Western blot demonstrates the absence of anti-Liprin-α3 signal in lysates derived from Liprin-α3-KO mice. However, anti-Liprin-α3 cross reacts with Liprinα1-4.. Experimental description: This study generated Liprin-α3- KO mice by using CRISPR/Cas9 gene editing in single-cell zygotes. An allele was selected that had an 8-bp deletion (Fig. 2A), inducing a frame-shift mutation leading to nonsense-mediated decay. Heterozygote matings produced offsprings with a Mendelian distribution of homozygote KO (Liprin-α3-/-), heterozygote (Liprin-α3+/-), and WT (Liprin-α3+/+) sibling mice (Fig. 2B). Western blotting of brain homogenates revealed that Liprin-α3 was removed, and bands that would establish the presence of protein fragment were not detected (Fig. 2C). Liprin-α3-/- mice were viable and fertile, but had a significantly increased distance traveled and were less spatially confined in an open-field assessment of locomotion (Fig. S3 A-D), suggesting alterations in brain function. No changes beyond removal of Liprin-α3 were detected when we assessed morphology and protein composition in hippocampi of Liprin-α3-/- mice (Fig. S3 E-H). Primary mouse hippocampal cultures were generated from newborns and all analyses were performed at DIV 14-17. Stimulated emission depletion (STED) superresolution microscopy was used to demonstrate liprin alpha 3 localization at the AZ.
Gene products: Ppfia3

Annotated activities:
1. activity of Ppfia3 [PMID 29439199]
   occurs in: presynaptic active zone (part of glutamatergic synapse (part of hippocampal formation)) [PMID 29439199]